N-acetyl-4-O-acetylneuraminate (cpd39826) in ModelSEED biochemistry

formula C13H20NO10, charge -1; SMILES CC(=O)N[C@H]1[C@H]([C@H](O)[C@H](O)CO)O[C@](O)(C(=O)[O-])C[C@@H]1OC(C)=O; InChIKey LVBIMVQYUKOENY-XAGGSGLKSA-M

Synonyms: 5-acetamido-4-O-acetyl-3,5-dideoxy-D-glycero-beta-D-galacto-non-2-ulopyranosonate

ChEBI 29006

Formed in:
- Acetyl-CoA + Neu5Ac <=> CoA + N-acetyl-4-O-acetylneuraminate (rxn49200)
Consumed in:
- H2O + N-acetyl-4-O-acetylneuraminate => Acetate + H+ + Neu5Ac (rxn49690)